Caption: Comparative metabolic pathway analysis and enzyme activity measurement between the dying group and survival group. A, Analysis of the metabolic profiles resulting from D. rerio challenged with V. alginolyticus provides a better insight into the effects of 46 significant metabolites (p<0.05). Based on the KEGG compound (http://www.kegg.jp/kegg/compound/), metabolic network pathways in D. rerio are further analyzed with iPath2.0 (http://pathways.embl.de/iPath2.cgi). Red line represents increase in the survival group but decrease in the dying group; blue line represents increase in the dying group but decrease in the survival group; yellow line represents increase in both of the dying group and survival group; green line represents decrease in both dying group and survival group. B, Activity of PDH, KGDH and SDH in the control group, the dying group and the survival group.
Paper: Boosted TCA cycle enhances survival of zebrafish to Vibrio alginolyticus infection. Man-Jun Yang, et al. Virulence. 2018;9(1):634-644. PMC5955478, F5
Pathway figure: Comparative metabolic pathway analysis and enzyme activity measurement between the dying group and survival group
